Natural Composition and Biosynthetic Pathways of Alkaloids in Medicinal Dendrobium Species
Natural Composition and Biosynthetic Pathways of Alkaloids in Medicinal Dendrobium Species. Cheng Song, et al. Front Plant Sci. 2022;13:850949. PMC9121007, F3

A plausible biosynthesis pathway of indolizidine alkaloids. The dashed box represents the putative enzymes. The dashed arrow represents the speculated pathway. The multiple arrows represent multi-step reactions. Saccharopine dehydrogenase (SD), L-pipecolate oxidase (PO), phenyltransferase (PT), malonyl-CoA-ACP transacylase (MCAT). Cyclase catalyzes the connection of pipecolate and acetic acid to produce the precursor 1-indolizidinone.

Possible Mus musculus genes, matched automatically to the figure's text: Ng, Mcat, Pt, oh, H20
